# THO complex subunit 4
KEGG ortholog K12881
Symbol: THOC4, ALYREF

Pathways:
- Nucleocytoplasmic transport (map03013)
- mRNA surveillance pathway (map03015)
- Spliceosome (map03040)
- Amyotrophic lateral sclerosis (map05014)
- Herpes simplex virus 1 infection (map05168)

Functional classification:
- KEGG Orthology (KO) > Brite Hierarchies > Protein families: genetic information processing > Messenger RNA biogenesis
- KEGG Orthology (KO) > Brite Hierarchies > Protein families: genetic information processing > Spliceosome
- Messenger RNA biogenesis > Eukaryotic type > mRNA surveillance and transport factors > Transport factors > EJC complex
- Messenger RNA biogenesis > Eukaryotic type > mRNA surveillance and transport factors > Transport factors > TREX complex
- Spliceosome > Complex C > Other components > EJC/TREX
- Spliceosome > Other splicing related proteins > Spliceosome associated proteins (SAPs) > TREX complex

Genes in model organisms:
- Homo sapiens (human): ALYREF
- Mus musculus (house mouse): Alyreffm10, Alyreffm11, Alyref, Alyref2
- Drosophila melanogaster (fruit fly): Ref1, Ref2
- Caenorhabditis elegans (nematode): aly-1, C02B10.4, aly-2, aly-3
- Saccharomyces cerevisiae (budding yeast): YRA1
- Arabidopsis thaliana (thale cress): AT1G66260, AT5G02530, ALY4, AT5G59950
- Rattus norvegicus (rat): Alyref
- Danio rerio (zebrafish): alyref
- Schizosaccharomyces pombe (fission yeast): tho4, mlo3
- Oryza sativa japonica (Japanese rice): 4332426, 4340675, 4342793, 4345621, 4349526, 4351236

Cross-references:
- TC: 3.A.22.1

References:
- Luo ML et al. Pre-mRNA splicing and mRNA export linked by direct interactions between UAP56 and Aly. Nature 413:644-7 (2001) doi:10.1038/35098106
- Boyne JR et al. Recruitment of the complete hTREX complex is required for Kaposi's sarcoma-associated herpesvirus intronless mRNA nuclear export and virus replication. PLoS Pathog 4:e1000194 (2008) doi:10.1371/journal.ppat.1000194
- Wichmann I et al. Autoantibodies to transcriptional regulation proteins DEK and ALY in a patient with systemic lupus erythematosus. Hum Immunol 60:57-62 (1999) PMID:9952027
